MNXR195097: reaction in the MetaNetX namespace

Reaction: GDVKE-Edans (MNXM1137414) + Dabcyl-FKKKGG (MNXM1137415) = Dabcyl-FKKKGGGDVKE-Edans (MNXM1137416) + H2O (WATER)
Not balanced or not checked.
Compounds:
- GDVKE-Edans (MNXM1137414; sabiorkM:32005)
- Dabcyl-FKKKGG (MNXM1137415; sabiorkM:32006)
- Dabcyl-FKKKGGGDVKE-Edans (MNXM1137416; sabiorkM:32007)
- H2O (WATER; mnx:WATER), H2O, charge 0, SMILES [H]O[H]
EC numbers: 3.4.22.n14

The same reaction in each source database:
- SABIO-RK 15703: H2O + Dabcyl-FKKKGGGDVKE-Edans = GDVKE-Edans + Dabcyl-FKKKGG
